Left side:
- an N-acyl-sphingoid base [N-acylsphingoid]: CHEBI:83273; formula C4H7NO3R2, charge 0; SMILES [1*][C@@H](O)[C@H](CO)NC([2*])=O
- H2O [water]: CHEBI:15377; formula H2O, charge 0; SMILES O
Right side:
- a sphingoid base [sphingoid base(1+)]: CHEBI:84410; formula C3H9NO2R, charge 1; SMILES *[C@@H](O)[C@@H]([NH3+])CO
- a fatty acid [fatty acid anion]: CHEBI:28868; formula CO2R, charge -1; SMILES *C(=O)[O-]
Reaction SMILES (left to right): [1*][C@@H](O)[C@H](CO)NC([2*])=O.[H]O[H]>>*[C@@H](O)[C@@H]([NH3+])CO.*C(=O)[O-]
Status: approved, chemically balanced.

Enzymes curated in Swiss-Prot (3 proteins, 1 organisms):
- Caenorhabditis elegans: W02F12.2, Alkaline ceramidase (O45145; physiological direction left-to-right; curator inference); asah-1, Acid ceramidase (O45686; physiological direction left-to-right; curator inference); asah-2, Probable acid ceramidase (Q09551; physiological direction left-to-right; curator inference)

Literature: PMID:16229686, PMID:20089856

These participants make up RHEA:78455: an N-acyl-sphingoid base + H2O = a sphingoid base + a fatty acid
Cross-references: Reactome R-HSA-1606583.3; Reactome R-HSA-428205.6; Reactome R-HSA-428231.4; Reactome R-HSA-1606602.3
General form of 4 reaction(s):
- an N-acylsphing-4-enine + H2O = sphing-4-enine + a fatty acid (RHEA:20856)
- an N-acylsphinganine + H2O = sphinganine + a fatty acid (RHEA:33551)
- an N-acyl-(4R)-4-hydroxysphinganine + H2O = (4R)-hydroxysphinganine + a fatty acid (RHEA:33555)
- an N-acyl-15-methylhexadecasphing-4-enine + H2O = 15-methylhexadecasphing-4-enine + a fatty acid (RHEA:34711)
